# mannose 2-epimerase
EC 5.1.3.44
Class: Isomerases > Racemases and epimerases > Acting on carbohydrates and derivatives
Systematic name: beta-D-mannopyranose 2-epimerase

## Reaction
beta-D-mannopyranose = beta-D-glucopyranose

## Reactions in KEGG
beta-D-Mannose <=> beta-D-Glucose (R12664)

## Substrates
beta-D-mannopyranose

## Products
beta-D-glucopyranose

## Comment
The enzyme, characterized from multiple bacterial species, catalyses the interconversion between beta-D-glucopyranose and beta-D-mannopyranose through proton abstraction-addition at the C2 position.

## Orthologs
mannose 2-epimerase (mne, K24671)

## History
EC 5.1.3.44 created 2020

## References
Saburi W et al. Enzymatic characteristics of D-mannose 2-epimerase, a new member of the acylglucosamine 2-epimerase superfamily. Appl Microbiol Biotechnol 103:6559-6570 (2019) PMID:31201453
